Caption: . Schematic diagram of the probable mechanism of synergy between SOR and Bio-A through mitochondrial apoptosis signaling pathway.
Paper: Novel combination of sorafenib and biochanin-A synergistically enhances the anti-proliferative and pro-apoptotic effects on hepatocellular carcinoma cells. Mohieldin M. Youssef , et al. Sci Rep. 2016;6:30717. PMC4965826, F8
Pathway figure: Novel combination of sorafenib and biochanin-A synergistically enhances the anti-proliferative and pro-apoptotic effects on hepatocellular carcinoma cells
